L-rhamnose metabolism in Salmonella dublin (strain CT_02021853)

Class: Carbohydrate metabolism

Member: L-rhamnose mutarotase, gene rhaM (SeD_A4438), UniProt B5FP36, EC 5.1.3.32
  alpha-L-rhamnose = beta-L-rhamnose [RHEA:25584]
  Location: Cytoplasm
  Evidence for the pathway: by sequence model
